RDM1P5 (Homo sapiens): relations recorded in Comparative Toxicogenomics Database

RDM1P5 is affected by gold molecular entity [PMID 34973136].